bls (ZFIN:ZDB-GENE-070117-2379)
Organism: Danio rerio
Type: Gene Ontology causal activity model

Annotated activities:
- ZDB-GENE-070117-2379 acts causally upstream of or within developmental pigmentation [mutant phenotype: PMID 9007256]